PPP2R1A: pathway-derived functional interactions
Reactome functional interaction network. Organism: Homo sapiens.

- PPP2R1A acts on [activation, same complex, shared input] EIF4G1, NCBP1, NCBP2, PABPC1, SMG5, SMG6, SMG7.
- PPP2R1A acts on [activation, same complex] YWHAE, YWHAG.
- PPP2R1A acts on [activation, same reaction] KSR1.
- PPP2R1A acts on [activation] ARRB1, ARRB2, BRAF, CHEK1, CXCL8, CXCR2, MAP2K1, MAP2K2, RAF1, SFN, YWHAB, YWHAH, YWHAQ, YWHAZ.
- PPP2R1A acts on [catalysis] BANF1, RAB8A.
- PPP2R1A inhibits (-) [inhibition] SGO1.
- PPP2R1A inhibits (-) and is acted on by [activation, catalysis, inhibition, same complex, shared input] PLK1.
- PPP2R1A inhibits (-) and is acted on by [catalysis, inhibition] SRC.
- PPP2R1A is acted on by [activation] BUB1, EGF, EGFR, SEPTIN2.
- PPP2R1A is acted on by [catalysis] MKNK1, PTPN11.
- PPP2R1A is functionally linked, without direction, to [same complex, shared input] AHI1, AJUBA, ANKLE2, B9D1, B9D2, BORA, C2CD3, CASC3, CC2D2A, CEP164, CEP83, CEP89, EIF4A3, ETF1, FAU, FBF1, GRB2, GSPT1, GSPT2, HMMR, MAGOH, MAGOHB, MARK4, MKS1, MZT1, MZT2A, MZT2B, NEDD1, NME7, NPHP1, NPHP4, NUMA1, PPP2CA, PPP2CB, PPP2R2A, RAB11A, RAB3IP, RBM8A, RNPS1, RPGRIP1L, RPL10, RPL10A, RPL11, RPL12, RPL13, RPL13A, RPL14, RPL15, RPL17, RPL18, RPL18A, RPL19, RPL21, RPL22, RPL23, RPL23A, RPL24, RPL26, RPL27, RPL27A, RPL28, RPL29, RPL3, RPL30, RPL31, RPL32, RPL34, RPL35, RPL35A, RPL36, RPL36A, RPL37, RPL37A, RPL38, RPL39, RPL4, RPL41, RPL5, RPL6, RPL7, RPL7A, RPL8, RPL9, RPLP0, RPLP1, RPLP2, RPS10, RPS11, RPS12, RPS13, RPS14, RPS15, RPS15A, RPS16, RPS17, RPS18, RPS19, RPS2, RPS20, RPS21, RPS23, RPS24, RPS25, RPS26, RPS27, RPS27A, RPS28, RPS29, RPS3, RPS3A, RPS4X, RPS4Y1, RPS5, RPS6, RPS7, RPS8, RPS9, RPSA, SCLT1, SPRY2, TCTN1, TCTN2, TCTN3, TMEM216, TMEM67, TPX2, TTBK2, TUBG1, TUBG2, TUBGCP2, TUBGCP3, TUBGCP4, TUBGCP5, TUBGCP6, UBA52, UPF1, UPF2, UPF3A, UPF3B.
- PPP2R1A is functionally linked, without direction, to [same complex] ACTR1A, AKAP9, ALMS1, AURKA, CCP110, CDK1, CDK5RAP2, CEP131, CEP135, CEP152, CEP162, CEP192, CEP250, CEP290, CEP41, CEP43, CEP57, CEP63, CEP70, CEP72, CEP76, CEP78, CEP97, CETN2, CKAP5, CLASP1, CNTRL, CPAP, CSNK1D, CSNK1E, DCTN1, DCTN2, DCTN3, DYNC1H1, DYNC1I2, DYNLL1, HAUS1, HAUS2, HAUS3, HAUS4, HAUS5, HAUS6, HAUS7, HAUS8, HSP90AA1, IQCB1, KIF24, MAPRE1, NDE1, NEK2, NINL, ODF2, OFD1, PAFAH1B1, PCM1, PCNT, PLK4, PPP2R2B, PRKACA, PRKAR2B, SDCCAG8, SFI1, SSNA1, TUBA1A, TUBA4A, TUBB, TUBB4A, TUBB4B.
- PPP2R1A is functionally linked, without direction, to [same reaction] HRAS, KRAS, NRAS, PIN1.
- PPP2R1A is functionally linked, without direction, to [shared input] CBL, DCP1A, PNRC2, SMG1, SMG8, SMG9.